Candidate Homo sapiens genes, from OCR of the figure and alias matching: TLR4, EGFR, MTOR

Caption: Comparison of amino acid metabolism reprogramming of macrophages under physiological and sepsis conditions. Under physiological conditions (left), amino acid metabolism maintains dynamic balance: Try regulates immune homeostasis by producing a small amount of KYN through low activity IDO. Gln maintains TCA cycle energy supply, produces Glu through glutaminase and supports antioxidant (GSH synthesis). Arginine produces appropriate amounts of NO (antibacterial) and ornithine (tissue repair) through the balance of NOS and Arg, respectively. In a sepsis state (right), amino acid metabolism is disrupted. IFN-γ induces high expression of IDO and accelerates the metabolism of Try along the KYN pathway. Phe metabolism is closely related to SA-AKI and can also cause toxicity to antibodies. The increase in Gln consumption enhances glycolysis and pro-inflammatory M1 polarization through mTOR activation. The TLR4/EGFR mTOR axis drives metabolic imbalance in sepsis, leading to M1 polarization dominance and the release of pro-inflammatory cytokines. Inhibition of EGFR can partially activate PPARγ to enhance Gln uptake and promote M2 repair. Overactivation of iNOS leads to depletion of arginine and excessive production of NO, and may inhibit the mTOR signaling pathway. When the glycolysis or lipid pathways are damaged, the metabolic flux of amino acids, especially the generated glutamine, can serve as an energy buffer to maintain mitochondrial integrity. Try, tryptophan; KYN, kynurenine; IDO, indoleamine 2,3-dioxygenase; Gln, glutamine; Glu, glutamate; GSH, glutathione; NO, nitric oxide; NOS, nitric oxide synthase; Arg, arginine; IFN-γ, interferon-γ; NF-κB, nuclear factor κB; Phe, phenylalanine; SA-AKI, sepsis associated-acute kidney injury; TLR4, toll-like receptor 4; EGFR, epidermal growth factor receptor; mTOR, mammalian target of rapamycin; PPARγ, peroxisome proliferator activated receptor γ; iNOS, inducible nitric oxide synthase; ETC, electron transfer chain; ROS, reactive oxygen species; Pro, proline; TNF-α, tumor necrosis factor-α; a-KG, α-ketoglutaric acid; TCA, tricarboxylic acid
Paper: Macrophage metabolism reprogramming in sepsis: Pathogenesis and therapeutic implications (Review). Tong Zhao, et al. Int J Mol Med. 2026 Jun;57(6). PMC13085979, F3
Pathway figure: Comparison of amino acid metabolism reprogramming of macrophages under physiological and sepsis conditions
